MNXR95419: Acetoin dehydrogenase

Reaction: NADH + diacetyl + H(+) = (R)-acetoin + NAD(+)
Mass and charge balanced.
Compounds:
- NADH (MNXM10; chebi:57945), C21H27N7O14P2, charge -2, SMILES NC(=O)C1=CN([C@@H]2O[C@H](COP(=O)([O-])OP(=O)([O-])OC[C@H]3O[C@@H](N4C=NC5=C4N=CN=C5N)[C@H](O)[C@@H]3O)[C@@H](O)[C@H]2O)C=CC1
- diacetyl (MNXM1467; chebi:16583), C4H6O2, charge 0, SMILES CC(=O)C(C)=O
- H(+) (MNXM1; mnx:PROTON), H, charge 1, SMILES [H+]
- (R)-acetoin (MNXM664; chebi:15686), C4H8O2, charge 0, SMILES CC(=O)[C@@H](C)O
- NAD(+) (MNXM8; chebi:57540), C21H26N7O14P2, charge -1, SMILES NC(=O)C1=CC=C[N+]([C@@H]2O[C@H](COP(=O)([O-])OP(=O)([O-])OC[C@H]3O[C@@H](N4C=NC5=C4N=CN=C5N)[C@H](O)[C@@H]3O)[C@@H](O)[C@H]2O)=C1
EC numbers: 1.1.1.303 (diacetyl reductase [(R)-acetoin forming])

The same reaction in each source database:
- BiGG ACTD (Acetoin dehydrogenase): H+ + Nicotinamide adenine dinucleotide - reduced + Diacetyl C4H6O2 = Nicotinamide adenine dinucleotide + R  Acetoin C4H8O2
- BiGG ACTD_1 (ACTD 1): Nicotinamide adenine dinucleotide + R  Acetoin C4H8O2 = Nicotinamide adenine dinucleotide - reduced + Diacetyl C4H6O2
- KEGG R02855 ((R)-acetoin:NAD+ oxidoreductase): (R)-Acetoin + NAD+ <=> Diacetyl + NADH + H+
- MetaCyc RXN-11036: (R)-acetoin + NAD+ <= diacetyl + NADH + H+
- Rhea 22900: (R)-acetoin + NAD(+) = diacetyl + NADH + H(+)
- ModelSEED rxn15373 ((R)-Acetoin:NAD+ oxidoreductase; (R)-acetoin dehydrogenase; (R)-acetoin:NAD+ oxidoreductase; R02855; diacetyl reductase [(R)-acetoin forming]): NAD + (R)-Acetoin = NADH + H+ + DTYL
- VMH ACTD: Nicotinamide adenine dinucleotide + (R)-Acetoin => h + Nicotinamide adenine dinucleotide - reduced + Diacetyl
